MNXR193376: reaction in the MetaNetX namespace

Reaction: platensimycin + hydrogen sulfide + H(+) = thioplatensimycin + H2O
Mass and charge balanced.
Compounds:
- platensimycin (MNXM108067; chebi:68236), C24H27NO7, charge 0, SMILES C[C@]12C[C@@]34C=CC(=O)[C@@](C)(CCC(=O)NC5=C(O)C=CC(C(=O)O)=C5O)[C@@H]3[C@H](C[C@@H]1C4)O2
- hydrogen sulfide (MNXM1366460; chebi:29919), HS, charge -1, SMILES [H][S-]
- H(+) (MNXM1; mnx:PROTON), H, charge 1, SMILES [H+]
- thioplatensimycin (MNXM1132430; metacycM:CPD-23570), C24H27NO6S, charge 0, SMILES C[C@]12C[C@@]34C=CC(=O)[C@@](C)(CCC(=O)NC5=C(O)C=CC(C(=O)S)=C5O)[C@@H]3[C@H](C[C@@H]1C4)O2
- H2O (WATER; mnx:WATER), H2O, charge 0, SMILES [H]O[H]

The same reaction in each source database:
- MetaCyc RXN-21740: thioplatensimycin + H2O => platensimycin + hydrogen sulfide + H+
